Pathway figure: Interplay between autophagy and apoptosis, and the regulation of autophagy and apoptosis by foot-and-mouth disease virus (FMDV) infection
Paper: Virus–Host Interactions in Foot-and-Mouth Disease Virus Infection. Kangli Li, et al. Front Immunol. 2021;12:571509. PMC7952751, F4
Candidate Homo sapiens genes, from OCR of the figure and alias matching: ATG14, ATG7, EIF2A, ATF4, TRADD

Caption: The interplay between autophagy and apoptosis, and the regulation of autophagy and apoptosis by foot-and-mouth disease virus (FMDV) infection. Autophagy and apoptosis are essential physiological responses to maintain cell and body homeostasis. The relationship between autophagy and apoptosis is complicated under various stimulus, they promote the activation of each other in some conditions, but also inhibit each other in in some special conditions. Bcl-2 binds to Beclin-1 and separates Beclin-1 from Class III P13K complex, leading to the inhibition of autophagy. Caspase-3 inhibits autophagy and activates apoptosis by cleavage of Beclin-1. Caspase-6 disrupts autophagy by induction of ATG5 and Beclin-1 cleavage. The interaction between caspase-9 and ATG7 promotes the formation of LC3-II and activation of autophagy, but inhibits the caspase-9 apoptotic activity. The cleaved ATG5 catalyzed by cathepsin migrates from cytoplasm to mitochondria, and then interacts with Bcl-XL to promote the release of Ccyt-C and activation of caspases. Uncoupled ATG12 positively regulates mitochondrial apoptosis by binding to Bcl-2 and inhibits the function of Bcl-2. ATG12 promotes the up-regulation of Bax and enhances the release of Cyt-C. FMDV infection is highly associated with autophagy and apoptosis. FMDV VP1 interacts with the integrin receptor, which activates the caspases 3, 8 and 9, and down-regulates the expression of Bcl 2, leading to the release of Cyt-C, and finally induces the apoptosis. VP1 colocalizes with LC3 to induce the formation of LC3 punctate, contributing to autophagy and promoting FMDV replication. FMDV 3Cpro degrades ATG5-ATG12 and suppresses the occurrence of autophagy. FMDV activates PKR-like ER kinase (PERK) pathway and promotes the phosphorylation of eIF2α, and then induces the expression of autophagy gene, resulting in the activation of autophagy that promotes the multiplication of FMDV. The interaction between Beclin-1 and 2C prevents the fusion of autophagosomes with lysosomes which leads to the inhibition of autophagy. FMDV 2B protein inserts itself into the endoplasmic reticulum (ER), acting as an ion channel protein that forms a hole in the ER, which damages the homeostasis of Ca2+ and affects the mature of autophagosome membrane.
